A KEGG ortholog group

## Reactions catalysed
Vindoline + Catharanthine <=> 3',4'-Anhydrovinblastine (R05858)

## Pathways
Indole alkaloid biosynthesis (map00901)
Metabolic pathways (map01100)
Biosynthesis of secondary metabolites (map01110)

## Modules
Vinblastine biosynthesis, geissoschizine => vinblastine (M00965)

Name of this ortholog: peroxidase PRX1
KEGG ortholog K27796
Symbol: PRX1

## Genes in model organisms
Arabidopsis thaliana (thale cress): AT1G71695
Oryza sativa japonica (Japanese rice): 4324554, 4324556, 4324557

## References
Costa MM et al. Molecular cloning and characterization of a vacuolar class III peroxidase involved in the metabolism of anticancer alkaloids in Catharanthus roseus. Plant Physiol 146:403-17 (2008) doi:10.1104/pp.107.107060
